# paraoxonase
Organism: Homo sapiens
Source: HGNC, functional category of intercellular communication
Parent category: secreted enzyme

Members (3):
1. PON1, PON2, PON3